Organism: Arabidopsis thaliana
Source: PlantGSEA

Genes (174):
ACP4, AOC2, APX1, ASN2, AT1G19550, AT1G21500, AT1G22690, AT1G23130, AT1G29490, AT1G29660, AT1G33590, AT1G33600, AT1G41880, AT1G51805, AT1G54010, AT1G54820, AT1G59030, AT1G70820, AT1G76190, AT1G77940, AT2G03750, AT2G10940, AT2G27402, AT2G34620, AT2G37660,
AT2G41120, AT2G42220, AT2G43550, AT3G04840, AT3G05730, AT3G06880, AT3G14760, AT3G16660, AT3G16670, AT3G20370, AT3G45050, AT3G46490, AT3G47250, AT3G50270, AT3G53250, AT4G02800, AT4G17470, AT4G23670, AT4G23680, AT4G28780, AT4G34950, AT4G38840, AT5G02160, AT5G16030, AT5G16250,
AT5G23820, AT5G26280, AT5G28010, AT5G35480, AT5G38990, AT5G39530, AT5G45700, AT5G48490, AT5G55220, AT5G60390, ATPC1, ATPD, bHLH071, BLH6, CA1, CAB1, CAB2, CAB3, CDSP32, CEP3, CH1, CHLI1, CHLI2, CP29, CPN60B,
CRK30, CXIP1, CYP708A3, CYP81F4, CYP96A12, DCF, DRT112, ECS1, emb1473, EMB3126, EMB3137, ENODL2, ESM1, ESP, FAD5, FBA1, FBA2, FED A, FLN1, GAPA, GAPA-2, GAPC2, GASA6, GER1, GER3,
GLK2, GUN1, HB2, HEMA1, HEMC, IQD24, KEA3, LHB1B1, LHB1B2, LHCA1, LHCA2, LHCA3, LHCA4, LHCB2.1, LHCB2.2, LHCB2.3, LHCB3, LHCB4.1, LHCB4.2, LHCB5, LHCB6, LOX2, LP1, LTL1, MAP1C,
MLP423, MSRB6, NIA2, P58IPK, PAP3, PAP8, PETE1, PnsB1, PPa6, PSAD-1, PSAD-2, PSAE-1, PSAF, PSAG, PSAH2, PSAK, PSAL, PSAN, PSAO, PSBO1, PSBO2, PSBP-1, PSBQ-2, PSBR, PSBTN,
PSBW, PSBX, PSRP2, RBCS1A, RBCS1B, RBCS3B, RCA, RFC3, RGF9, ROC4, RPH1, RPL12-A, RPL15, RPL18, RPT2, STH, SVL2, SWEET1, TET15, THI1, TIP2, TL29, UBQ10, UGP3

Up-regulated of shared DEGs between Col-0(R)/Col-0(D) and pifQ(D)/Col-0(D) (Table S1 PubmedID:19380720)

Set: SHIN_COL-0(R)/COL-0(D)_PIFQ(D)/COL-0(D)_UP
PIF3 is a phytochrome-interacting basic helix¨Cloop¨Chelix transcription factor that negatively regulates light responses, including hypocotyl elongation, cotyledon opening, and hypocotyl negative gravitropism. However, the role of PIF3 in chlorophyll biosynthesis has not been clearly defined. Here, we show that PIF3 also negatively regulates chlorophyll biosynthesis by repressing biosynthetic genes in the dark. Consistent with the gene expression patterns, the etiolated pif3 mutant accumulated a higher amount of protochlorophyllide and was bleached severely when transferred into light. The photobleaching phenotype of pif3 could be suppressed by the gun5 mutation and mimicked by overexpression of GUN5. When 4 negative phytochrome-interacting protein genes (PIF1, PIF3, PIF4, and PIF5) were mutated, the resulting quadruple mutant seedlings displayed constitutive photomorphogenic phenotypes, including short hypocotyls, open cotyledons, and disrupted hypocotyl gravitropism in the dark. Microarray analysis further confirmed that the dark-grown quadruple mutant has a gene expression pattern similar to that of red light-grown WT. Together, our Data indicate that 4 phytochrome-interacting proteins are required for skotomorphogenesis and phytochromes activate photomorphogenesis by inhibiting these factors
Authors: Liming Lai and Xijin Ge
Collection: Literature
